MNXR166127: reaction in the MetaNetX namespace

Reaction: 5-methylcytidine(72) in tRNA(Thr) + S-adenosyl-L-homocysteine = cytidine(72) in tRNA(Thr) + S-adenosyl-L-methionine
Not balanced or not checked.
Compounds:
- 5-methylcytidine(72) in tRNA(Thr) (MNXM1091177; rheaG:15877)
- S-adenosyl-L-homocysteine (MNXM1102167; chebi:57856), C14H20N6O5S, charge 0, SMILES NC1=NC=NC2=C1N=CN2[C@@H]1O[C@H](CSCC[C@H]([NH3+])C(=O)[O-])[C@@H](O)[C@H]1O
- cytidine(72) in tRNA(Thr) (MNXM1091178; rheaG:15878)
- S-adenosyl-L-methionine (MNXM1363767; chebi:59789), C15H23N6O5S, charge 1, SMILES C[S+](CC[C@H]([NH3+])C(=O)[O-])C[C@H]1O[C@@H](N2C=NC3=C2N=CN=C3N)[C@H](O)[C@@H]1O

The same reaction in each source database:
- Rhea 21124: cytidine(72) in tRNA(Thr) + S-adenosyl-L-methionine = 5-methylcytidine(72) in tRNA(Thr) + S-adenosyl-L-homocysteine + H(+)
